YNCD0016C (SGD:S000006695)
Organism: Saccharomyces cerevisiae S288C
Type: Gene Ontology causal activity model

Annotated activities:
- YNCD0016C acts in translational elongation [PMID 9023104]
- YNCD0016C has triplet codon-amino acid adaptor activity [PMID 9023104]
Other statements:
- YNCD0016C (located in cytosol) [PMID 15706032]
- YNCD0016C (located in mitochondrion) [PMID 15706032]